LHX9: pathway-derived functional interactions
Reactome functional interaction network. Organism: Homo sapiens.

LHX9 is acted on by [expression control] CTBP2, SUZ12, TCF12.